Proposed metabolic pathway from representative altered metabolites in plasma from MPE and HFD mice
Metagenomic and Metabolomic Profiling Reveals the Impact of High‐Fat Diet on Malignant Pleural Effusion. Qing‐Yu Chen, et al. Thorac Cancer. 2025 Jul;16(14). PMC12277645, F7

Proposed metabolic pathway from representative altered metabolites in plasma from MPE and HFD mice. In the bar plot, y‐axis represents specific metabolites levels after Log2 change, while x‐axis represents indicated groups. HFD, high‐fat diet; MPE, malignant pleural effusion; ND, normal diet; SC, sham control
